MNXR174309: endo-beta-galactosidase

Reaction: Blood group substance A (MNXM496720) + H2O (WATER) = Oligosaccharides (MNXM727758)
Not balanced or not checked.
Compounds:
- Blood group substance A (MNXM496720; keggG:G00266)
- H2O (WATER; mnx:WATER), H2O, charge 0, SMILES [H]O[H]
- Oligosaccharides (MNXM727758; seedM:cpd27724)
EC numbers: 3.2.1.102 (blood-group-substance endo-1,4-beta-galactosidase)

The same reaction in each source database:
- ModelSEED rxn17894 (endo-beta-galactosidase; 3.2.1.102-RXN.c; blood-group-substance 1,4-beta-D-galactanohydrolase; blood-group-substance 4-beta-D-galactanohydrolase; blood-group-substance endo-1,4-beta-galactosidase): H2O + Blood-Group-SubstanceA = Oligosaccharides
